Left side:
- an adenylyl-uridine-RNA: GENERIC:19675; reactive part adenylyl-uridine residue (CHEBI:231879)
Right side:
- a 3'-end 2',3'-cyclophospho-AMP-RNA: GENERIC:19676; reactive part 3'-end 2',3'-cyclophospho-AMP residue (CHEBI:231881)
- a 5'-end dephospho-uridine-RNA: GENERIC:17356; reactive part 5'-dephospho-uridine residue (CHEBI:173224)
Reaction SMILES (left to right): *O[C@H]1[C@@H](O)[C@H](N2C=CC(=O)NC2=O)O[C@@H]1COP(=O)([O-])O[C@H]1[C@@H](O)[C@H](N2/C=N\C3=C2N=CN=C3N)O[C@@H]1COP(*)(=O)[O-]>>*P(=O)([O-])OC[C@H]1O[C@@H](N2/C=N\C3=C2N=CN=C3N)[C@@H]2OP(=O)([O-])O[C@@H]21.*O[C@H]1[C@@H](O)[C@H](N2C=CC(=O)NC2=O)O[C@@H]1CO
Status: approved, chemically balanced.

Enzymes curated in Swiss-Prot (5 proteins, 4 organisms):
- Homo sapiens (Human): RNASET2, Ribonuclease T2 (O00584; physiological direction left-to-right; experimental; PMID:31778653)
- Danio rerio (Zebrafish) (Brachydanio rerio): rnaset2, Ribonuclease T2 (B8XY56; physiological direction left-to-right; by similarity)
- Mus musculus (Mouse): Rnaset2a, Ribonuclease T2-A (C0HKG5; physiological direction left-to-right; by similarity); Rnaset2b, Ribonuclease T2-B (C0HKG6; physiological direction left-to-right; by similarity)
- Sus scrofa (Pig): RNASET2, Ribonuclease T2 (Q7M329; physiological direction left-to-right; by similarity)

Literature: PMID:31778653

These participants make up RHEA:81383: an adenylyl-uridine-RNA = a 3'-end 2',3'-cyclophospho-AMP-RNA + a 5'-end dephospho-uridine-RNA
Specific form of: ribonucleotidyl-uridine-RNA = a 5'-end dephospho-uridine-RNA + a 3'-end 2',3'-cyclophospho-ribonucleotide-RNA (RHEA:67792)
